Pathway figure: Molecular basis of immunomodulation by CTB
Paper: Cholera toxin: A paradigm of a multifunctional protein. Kaushik Bharati, et al. Indian J Med Res. 2011 Feb;133(2):179-187. PMC3089049, F2
Possible Homo sapiens genes, matched automatically to the figure's text: DUSP1, CTBS, PCYT1B, CRK, MAPK14, MAPK1, AIMP2, GRAP2, AHSA1, POLDIP2, MAPK11, MAPK12, MAPK13, MAPK8, MAPK9, MAPK10

Caption: Molecular basis of immunomodulation by CTB. MKP1 expression plays a central role in immunomodulation by immunomodulatory agents like CTB. Extracellular inflammatory insult activates MAPK, p38 and JNK pathways, leading to generation of proinflammatory cytokines, resulting in an inflammatory response. Proinflammatory cytokines have an inhibitory effect on MKP1, which leads to further activation of the inflammatory response pathway (left side of diagram). CTB, as well as other anti-inflammatory agents augment MKP1 expression, which leads to inhibition of the pro-inflammatory cascade, thereby attenuating the inflammatory response (right side of diagram). MAPK: mitogen-activated protein kinase; MKP1: MAPK phosphatase-1; JNK: JUN N-terminal kinase.
